EC 4.2.2.16: levan fructotransferase (DFA-IV-forming)

Other names: 2,6-beta-D-fructan D-fructosyl-D-fructosyltransferase (forming di-beta-D-fructofuranose 2,6':2',6-dianhydride); levan fructotransferase
Class: Lyases (EC 4.-.-.-) > Carbon-oxygen lyases (EC 4.2.-.-) > Acting on polysaccharides (EC 4.2.2.-)
Reaction catalysed:
- Produces di-beta-D-fructofuranose 2,6':2',6-dianhydride (DFA IV) by successively eliminating the diminishing (2->6)-beta-D-fructan (levan) chain from the terminal D-fructosyl-D-fructosyl disaccharide
Comments:
- This enzyme, like EC 4.2.2.17 and EC 4.2.2.18 sequentially eliminates disaccharides from the non-reducing terminus of the fructan chain, with the disaccharide leaving as a difructose dianhydride.
- These enzymes have long been known as fructotransferases, so this is retained in the description (official name).
- Since the transfer is intramolecular, the reaction is an elimination and, hence, the enzyme is a lyase, belonging in enzyme class 4.-.-.-.
